Pathway figure: A model for the role of APPL-GoA signaling in the control of neuronal migration within the developing ENS
Paper: Amyloid Precursor Proteins Interact with the Heterotrimeric G Protein Go in the Control of Neuronal Migration. Jenna M. Ramaker, et al. J Neurosci. 2013 Jun 12;33(24):10165-10181. PMC3682380, F9

Caption: A model for the role of APPL-Goα signaling in the control of neuronal migration within the developing ENS. Transmembrane APPL is expressed in the motile processes of migrating EP cells, where it colocalizes with Goα. When exploratory filopodia extend off the band pathway (b) onto the adjacent interband regions (ib), they encounter ligands (as yet unidentified; black octagons) that induce APPL-dependent activation of Goα. In turn, local activation of Goα within the leading process induces Ca2+ influx via voltage-independent channels (), resulting in filopodial retraction, thereby restricting inappropriate outgrowth and migration into these regions.
